Text mining of the figure suggests these Caenorhabditis elegans genes: hpa-1, lin-3, plc-3, itr-1, let-23

Caption: HPA-1 and HPA-2 are secreted proteins that might bind LIN-3/EGF via domains related to EGF binding regions of EGF receptor to limit signaling. Alternatively, HPA-1 and HPA-2 might interact with EGFR/LET-23 to prevent EGF/LIN-3 binding. In either case, the activities of HPA-1 and HPA-2 normally down-regulate EGF signaling. When HPA-1 or HPA-2 are disrupted, EGF signaling is increased, with the EGFR activating the downstream signaling pathway that includes phospholipase-Cγ (PLC-3) and the IP3 receptor (ITR-1) to promote healthspan as evidenced by low age pigment accumulation, extended locomotory function, and increased median lifespans. Note that activation of ITR-1 signaling in the adult appears necessary to confer a healthspan benefit for locomotory aging. Activation of the EGF or IP3R pathways later in life could be a therapeutic consideration for combating sarcopenia and other aspects of age-related decline.
Paper: Novel EGF Pathway Regulators Modulate C. elegans Healthspan and Lifespan via EGF Receptor, PLC-γ and IP3R Activation. Hiroaki Iwasa, et al. Aging Cell. ;9(4):490-505. PMC5859306, F6
Pathway figure: Novel EGF Pathway Regulators Modulate C. elegans Healthspan and Lifespan via EGF Receptor, PLCG and IP3R Activation
